PROM1
Type: protein
Organism: Homo sapiens
Identifier: O43490
Protein name: Prominin-1

Curated causal relations that act on it:
PTPRK (Receptor-type tyrosine-protein phosphatase kappa) down-regulates the activity of PROM1 by dephosphorylation.
  Evidence (PMID 30947381; in vitro): PTPRK dephosphorylates CD133, which is a stem cell marker; phosphorylated CD133 accelerates xenograft tumor growth of colon cancer cells through the activation of AKT, but the functional significance of this has remained elusive. Together, these observations suggest that PTPRK suppresses CD133‐mediated colon cancer growth both in vitro and in vivo.

SRC (Proto-oncogene tyrosine-protein kinase Src) acts, with unknown effect, on PROM1 by phosphorylation at Tyr828 (RMDSEDVyDDVETIP), Tyr852 (GYHKDHVyGIHNPVM).
  Evidence (PMID 19296573; Homo sapiens): Cd133 (prominin-1) is phosphorylated on cytoplasmic tyrosine-828 and tyrosine-852 by src